# oleoyl-CoA hydrolase
KEGG reaction R08176

[Equation]
Oleoyl-CoA + H2O <=> CoA + (9Z)-Octadecenoic acid

[Compounds]
* H2O (C00001, H2O)
* CoA (C00010, C21H36N7O16P3S)
* Oleoyl-CoA (C00510, C39H68N7O17P3S)
* (9Z)-Octadecenoic acid (C00712, C18H34O2)

[Substrate-product pairs]
* CoA / Oleoyl-CoA (RC00004)
* Oleoyl-CoA / (9Z)-Octadecenoic acid (RC00014)

[Pathways]
* Biosynthesis of unsaturated fatty acids (map01040)

[Enzymes]
* palmitoyl-CoA hydrolase (EC 3.1.2.2)

[Orthologs]
* acyl-coenzyme A thioesterase 1/2/4 (ACOT1_2_4, K01068): human ACOT2, ACOT7, ACOT4, ACOT1; budding yeast TES1; Arabidopsis AT1G01710, AT4G00520
* acyl-coenzyme A thioesterase 7 (ACOT7, K17360): human ACOT7
